Microtubule interacting drugs lead to peripheral neuropathy
Homo sapiens pathway, WikiPathways WP5694
Classified as: brain disease pathway

Molecular Adverse Outcome Pathway for AOP 279, "Microtubule interacting drugs lead to peripheral neuropathy". Key Event nodes and the relationships between them are from AOP-Wiki RDF 97191db (2026-08-01); the green pathway nodes are the molecular pathways mapped to each Key Event and approved in the molAOP Builder (snapshot 2026-08-13).

How the pathway is wired (the order is not curated; it follows the arrows of the diagram):
1. KE1580: Binding of microtubule stabilizing agents (MSA) to microtubules -> KE1581: Disturbance in microtubule dynamic instability
2. KE1581: Disturbance in microtubule dynamic instability is linked to [Microtubule cytoskeleton regulation]
3. KE1581: Disturbance in microtubule dynamic instability -> KE1582: Impaired axonial transport
4. KE1582: Impaired axonial transport -> KE1583: Sensory axonal peripheral neuropathy

Linked pathways: Microtubule cytoskeleton regulation
Notes on components:
- [Microtubule cytoskeleton regulation]: molAOP Builder mapping: high confidence, other connection; assessment relationship=bidirectional, basis=known, specificity=specific, coverage=keysteps; approved 2026-08-10T08:21:28.787404
References:
- Martens M et al. (2022) Providing Adverse Outcome Pathways from the AOP-Wiki in a Semantic Web Format to Increase Usability and Accessibility of the Content Appl In Vitro Toxicol. PMID 35388368
- Martens M et al. (2018) Introducing WikiPathways as a Data-Source to Support Adverse Outcome Pathways for Regulatory Risk Assessment of Chemicals and Nanomaterials Front Genet. PMID 30622555